# Atg1 drome

Organism: Drosophila melanogaster
Source: Phospho.ELM

Substrates and sites (1):
- Unc-76 (Uncoordinated 76): S143 VDNFTETFGGSLEDLVNTFDE; PMID 19056884
